Reaction: ATP + L-Aspartate + 1-(5-Phospho-D-ribosyl)-5-amino-4-imidazolecarboxylate <-> ADP + Phosphate + 1-(5'-Phosphoribosyl)-5-amino-4-(N-succinocarboxamide)-imidazole (SABIO-RK)